EC 3.5.3.15: protein-arginine deiminase (BRENDA) (part 4 of 11)
Reaction: protein L-arginine + H2O = protein L-citrulline + NH3

Substrates and products (continued):
- N-alpha-benzoyl-L-arginine amide + H2O -> N-alpha-benzoyl-L-citrulline amide + NH3 (best small molecule substrate for isozyme PAD1); Homo sapiens [Knuckley 2010a]
- N-alpha-benzoyl-L-arginine ethyl ester + H2O -> N-alpha-benzoyl-L-citrulline ethyl ester + NH3; Mus musculus, Oryctolagus cuniculus, Homo sapiens, Mus musculus C57BL/6 / 129S, Rattus norvegicus, Porphyromonas gingivalis, Porphyromonas gingivalis W83 [Zendman 2007, Luo 2006, Asaga 2007, Stensland 2009, Knuckley 2010a, Slade 2015, Montgomery 2016, Teo 2017, Lee 2017]
- N-alpha-benzoyl-L-arginine ethyl ester + H2O -> N-alpha-benzoyl-L-citrulline methyl ester + NH3; Homo sapiens [Slade 2015]
- N-alpha-benzoyl-L-arginine methyl ester + H2O -> N-alpha-benzoyl-L-citrulline methyl ester + NH3; Homo sapiens [Knuckley 2010a]
- Nalpha-benzoyl L-arginine ethyl ester + H2O -> Nalpha-benzoyl L-citrulline ethyl ester + NH3; Homo sapiens [Slack 2011]
- Nalpha-benzoyl-L-arginine + H2O -> Nalpha-benzoyl-L-citrulline + NH3; Homo sapiens [Dreyton 2014, Bozdag 2013]
- Nalpha-benzoyl-L-arginine + H2O -> Nalpha-benzoyl-L-citrulline + NH3 (isoform PAD1 shows 120% activity compared to Nalpha-benzoyl-L-arginine ethyl ester); Gallus gallus [Shimizu 2014]
- Nalpha-benzoyl-L-arginine + H2O -> Nalpha-benzoyl-L-citrulline + NH3 (isoform PAD3 shows 70% activity compared to Nalpha-benzoyl-L-arginine ethyl ester); Gallus gallus [Shimizu 2014]
- Nalpha-benzoyl-L-arginine amide + H2O -> Nalpha-benzoyl-L-citrulline amide + NH3; Homo sapiens [Dreyton 2014, Bozdag 2013]
- Nalpha-benzoyl-L-arginine ethyl ester + H2O -> Nalpha-benzoyl-L-citrulline ethyl ester + NH3; Bos taurus, Mus musculus, Homo sapiens [Lamensa 1993, Ohsugi 1995, Stone 2005, Mohlake 2010]
- Nalpha-benzoyl-L-arginine ethyl ester + H2O -> Nalpha-benzoyl-L-citrulline ethyl ester + NH3 (100% activity); Porphyromonas gingivalis, Porphyromonas gingivalis W50, Homo sapiens, Gallus gallus [Abdullah 2013, Dreyton 2014, Bozdag 2013, Shimizu 2014]
- Nalpha-benzoyl-L-arginine ethyl ester -> Nalpha-benzoyl-L-citrulline ethyl ester + NH3; Homo sapiens [Liu 2011]
- Nalpha-benzoyl-L-arginine methyl ester + H2O -> Nalpha-benzoyl-L-citrulline methyl ester + NH3; Homo sapiens [Dreyton 2014, Bozdag 2013]
- Nalpha-benzoyl-L-arginine-amide + H2O -> Nalpha-benzoyl-L-citrulline-amide + NH3 (isoform PAD1 shows 110% activity compared to Nalpha-benzoyl-L-arginine ethyl ester); Gallus gallus [Shimizu 2014]
- Nalpha-benzoyl-L-arginine-amide + H2O -> Nalpha-benzoyl-L-citrulline-amide + NH3 (isoform PAD3 shows 105% activity compared to Nalpha-benzoyl-L-arginine ethyl ester); Gallus gallus [Shimizu 2014]
- Nalpha-tosyl-L-arginine-methyl ester + H2O -> Nalpha-tosyl-L-citrulline-methyl ester + NH3 (isoform PAD1 shows 20% activity compared to Nalpha-benzoyl-L-arginine ethyl ester); Gallus gallus [Shimizu 2014]
- Nalpha-tosyl-L-arginine-methyl ester + H2O -> Nalpha-tosyl-L-citrulline-methyl ester + NH3 (isoform PAD3 shows 22% activity compared to Nalpha-benzoyl-L-arginine ethyl ester); Gallus gallus [Shimizu 2014]
- neuron-specific enolase 2 L-Arg + H2O -> neuron-specific enolase 2 L-citrulline + NH3; Mus musculus [Jang 2008]
- neuron-specific-enolase1 + H2O -> [neuron-specific]-enolase1 L-citrulline + NH3; Oryctolagus cuniculus [Jang 2012]
- p300-L-arginine + H2O -> ?; Homo sapiens [Jones 2009]
- PAD4-L-arginine + H2O -> PAD4-L-citrulline + NH3 (PAD4 is autodeiminated in a time-dependent manner); Homo sapiens [Slack 2011]
- peptide H3-1-L-arginine + H2O -> peptide H3-1-L-citrulline + NH3 (i.e. Ac4KQTARKSTGG13); Homo sapiens [Arita 2006]
- peptide H3-2-L-arginine + H2O -> peptide H3-2-L-citrulline + NH3 (i.e. Ac14KAPRKQLATK23); Homo sapiens [Arita 2006]
- peptide H4-L-arginine + H2O -> peptide H4-L-citrulline + NH3 (product: i.e. Ac1SGRGKGGKGL10); Homo sapiens [Arita 2006]
- peptidylprolyl isomerase A L-Arg + H2O -> peptidylprolyl isomerase A L-citrulline + NH3; Mus musculus [Jang 2008]
- peroxiredoxin 1 L-Arg + H2O -> peroxiredoxin 1 L-citrulline + NH3; Mus musculus [Jang 2008]
- Polyarginine + H2O -> ?; Cavia porcellus, Rattus norvegicus, Bos taurus [Rothnagel 1984, Lamensa 1993]
- PPGFSPFR + H2O -> PPGFSPF-citrulline + NH3 (peptide derived from bradykinin); Porphyromonas gingivalis, Porphyromonas gingivalis ATCC 33277, Porphyromonas gingivalis T2 [Bereta 2019]
- protamine + H2O -> ? + NH3 (peptidyl arginine deiminase III shows highest activity towards); Mus musculus [Terakawa 1991]
- protein L-Arg + H2O -> protein citrulline + NH3; Homo sapiens [Makrygiannakis 2008]
- protein L-Arg + H2O -> protein L-citrulline + NH3; Oryctolagus cuniculus [Rothnagel 1984]
- protein L-Arg + H2O -> protein L-citrulline + NH3 ([NV]-angiotensin II, fibronectin fragment, LHRH, chicken brain peptide, molluscan cardioexxitatory neuropeptide, bradykinin potentiator B, dynorphin A, [VA]-kemptide, neurotensin, bradykinin, K-bradykinin, MK-bradykinin, Y-bradykinin); Oryctolagus cuniculus [Nomura 1992]
- protein L-Arg + H2O -> protein L-citrulline + NH3 (bovine S-carboxymethylated prekeratin and myelin); Bos taurus [Kubilus 1983]
- protein L-Arg + H2O -> protein L-citrulline + NH3 (bradykinin); Porphyromonas gingivalis [McGraw 1999]
- protein L-Arg + H2O -> protein L-citrulline + NH3 (histone); Cavia porcellus, Rattus norvegicus, Bos taurus [Rothnagel 1984]
- protein L-Arg + H2O -> protein L-citrulline + NH3 (human myelin basic protein); Bos taurus [Lamensa 1993]
- protein L-Arg + H2O -> protein L-citrulline + NH3 (no activity with histones); Bos taurus [Lamensa 1993]
- protein-L-arginine + H2O -> protein-L-citrulline + NH3; Homo sapiens, Rattus norvegicus [Hung 2007, Luo 2006, Keilhoff 2007]
- protein-L-arginine + H2O -> protein-L-citrulline + NH3 (development and evaluation of a highly sensitive antibody-based assay method for PAD activity determination, overview); Mus musculus, Oryctolagus cuniculus, Homo sapiens, Mus musculus C57BL/6 / 129S [Zendman 2007]
- QLSLRTVSL + H2O -> QLSL-citrulline-TVSL; Homo sapiens [Teo 2017]
- S100A3-L-arginine + H2O -> S100A3-L-citrulline + NH3; Homo sapiens [Ying 2009]
- SHQESTRGKSKGKAAAAA + H2O -> SHQEST-Cit-GKSKGKAAAAA + NH3; Homo sapiens [Zendman 2007]
- SIRDT + H2O -> SI-citrulline-RDT; Homo sapiens [Teo 2017]
- t-butyloxycarbonyl-Leu-Arg-Arg-4-methylcoumarin-7-amide + H2O -> ? + NH3; Oryctolagus cuniculus [Nomura 1992]
- t-butyloxycarbonyl-Leu-Gly-Arg-4-methylcoumarin-7-amide + H2O -> t-butyloxycarbonyl-Leu-Gly-citrulline-4-methylcoumarin-7-amide + NH3; Oryctolagus cuniculus [Nomura 1992]
- t-butyloxycarbonyl-Leu-Lys-Arg-4-methylcoumarin-7-amide + H2O -> t-butyloxycarbonyl-Leu-Lys-citrulline-4-methylcoumarin-7-amide + NH3; Oryctolagus cuniculus [Nomura 1992]
- t-butyloxycarbonyl-Leu-Thr-Arg-4-methylcoumarin-7-amide + H2O -> t-butyloxycarbonyl-Leu-Thr-citrulline-4-methylcoumarin-7-amide + NH3; Oryctolagus cuniculus [Nomura 1992]
- t-butyloxycarbonyl-Val-Pro-Arg-4-methylcoumarin-7-amide + H2O -> t-butyloxycarbonyl-Val-Pro-citrulline-4-methylcoumarin-7-amide + NH3; Oryctolagus cuniculus [Nomura 1992]
- TKQTARKSTGGK + H2O -> ?; Homo sapiens [Stensland 2009]
- tosyl-Arg-ethyl ester + H2O -> tosyl-citrulline-ethyl ester + NH3 (hPADI2); Homo sapiens [Nakayama-Hamada 2005]
- tosyl-L-Arg ethyl ester + H2O -> tosyl-L-citrulline ethyl ester + NH3; Mus musculus [Terakawa 1991]
- trichohyalin + H2O -> ? + NH3; Cavia porcellus, Oryctolagus cuniculus, Ovis aries [Rothnagel 1984, Rogers 1997]
- trichohyalin + H2O -> ? + NH3 (deimination of protein-bound Arg residues to citrulline, the substrate has a highly alpha-helical structure, the reaction proceeds slowly to about 25% and can be forced to a maximum of about 65%); Oryctolagus cuniculus [Tarcsa 1996]
- trichohyalin-L-arginine + H2O => trichohyalin-L-citrulline + NH3 (PAD3); Homo sapiens [Algeciras 2007]
- TSTGGRQGSHH + H2O -> ?; Homo sapiens [Stensland 2009]
- variant-specific surface protein L-arginine + H2O -> variant-specific surface protein L-citrulline + NH3; Giardia intestinalis [Touz 2008]
- vimentin-L-arginine + H2O -> vimentin-L-citrulline + NH3; Homo sapiens [Jones 2009]
- vimentin-L-arginine + H2O => vimentin-L-citrulline + NH3 (PAD2); Homo sapiens [Algeciras 2007]
- vimetin L-arginine + H2O -> vimentin L-citrulline + NH3 (peptidylarginine deiminase 2); Homo sapiens [Vossenaar 2004]
- vimetin L-arginine + H2O -> vimentin L-citrulline + NH3 (peptidylarginine deiminase 4); Homo sapiens [Vossenaar 2004]
- voltage-dependent anion channel 1 L-Arg + H2O -> voltage-dependent anion channel 1 L-citrulline + NH3; Mus musculus [Jang 2008]
- WSRYH + H2O -> ?; Homo sapiens [Stensland 2009]
- WTRGE + H2O -> ?; Homo sapiens [Stensland 2009]
- yeast enolase L-arginine + H2O -> yeast enolase L-citrulline + NH3; Porphyromonas gingivalis [Abdullah 2013]
- YWRDH + H2O -> ?; Homo sapiens [Stensland 2009]

Metals and ions:
- little to no activity is observed with Mg2+, Mn2+, Zn2+ even after long incubation times (up to 2 h); Homo sapiens [Knuckley 2010a]
- Ba2+ (Ba2+ activates isozymes PAD 1 and 3 to about 15% and 2.5%, respectively, of the level of Ca2+); Homo sapiens [Knuckley 2010a]
- Ca2+; Mus musculus, Homo sapiens [Koike 1995, Luo 2006, Knuckley 2008]
- Ca2+ (1 mM required for maximal deimination of filaggrin, peptidylarginine deiminase 1. Maximal deamination of benzoyl-L-Arg ethyl ester at 4 mM or above); Homo sapiens [Mechin 2005]
- Ca2+ (1.5 mM required for maximal deimination of filaggrin, peptidylarginine deiminase 3, maximal deimination of benzoyl-L-Arg ethyl ester at 4 mM or above); Homo sapiens [Mechin 2005]
- Ca2+ (10 mM, 11% of the activity with Ca2+); Rattus norvegicus [Fujisaki 1981]
- Ca2+ (2.5 mM required for maximal deamination of filaggrin, peptidylarginine deiminase 2. Maximal deimination of benzoyl-L-Arg ethyl ester at 4 mM or above); Homo sapiens [Mechin 2005]
- Ca2+ (Ca2+ is not only the indispensable factor in the environment of deimination reaction, but is also considered as a major regulator of PAD genes at the transcriptional level); Homo sapiens [Ying 2009]
- Ca2+ (PAD4 activity is highly specific for calcium. Calcium activation of PAD4 catalysis exhibits positive cooperativity. ca2+ causes conformational change); Homo sapiens [Kearney 2005]
- Ca2+ (absolutely required, K0.5 value 0.18 mM. The enzyme binds calcium in a stepwise fashion); Homo sapiens [Slade 2015]
- Ca2+ (dependent on); Rattus norvegicus, Homo sapiens, Mus musculus, Gallus gallus [Asaga 2007, Keilhoff 2007, Abdeen 2010, Choi 2010, Shimizu 2014]
- Ca2+ (dependent on, binding structure, overview); Homo sapiens [Arita 2006]
- Ca2+ (dependent on, phoshatidylserine and phosphatidylcholine reduce the Ca2+-dependence by almost 2fold); Homo sapiens [Musse 2008a]
- Ca2+ (dependent on, the concentration of calcium required for half-maximal activity is in the mid to high micromolar range); Homo sapiens [Knuckley 2010a]
- Ca2+ (dependent on, the concentration of calcium that is required for half-maximal activity is 0.2 mM); Homo sapiens [Dreyton 2014]
- Ca2+ (half-maximal activity: 2 mM for peptidyl arginine deiminase I and 4 mM for peptidyl arginine deiminase III); Mus musculus [Terakawa 1991]
- Ca2+ (high concentrations of Ca2+ (more than 0.1 mM) are required for activity, the enzyme has 5 Ca2+ binding sites); Homo sapiens [Jones 2009]
- Ca2+ (increase activity of hPADI4. 50% of maximal activity at 0.75 mM); Homo sapiens [Nakayama-Hamada 2005]
- Ca2+ (increases activity of hPADI2. 50% of maximal activity at 0.62 mM); Homo sapiens [Nakayama-Hamada 2005]
- Ca2+ (maximal activity at 2 mM); Bos taurus, Mus musculus [Lamensa 1993, Ohsugi 1995]
- Ca2+ (maximal activity in presence of 8-10 mM CaCl2); Rattus norvegicus [Fujisaki 1981]
- Ca2+ (peptidylarginine deiminase 2 is activated only when sufficient Ca2+ is available (0.01 mM/l), at high concentrations that are normally not present in living cells); Homo sapiens [Vossenaar 2004]
- Ca2+ (required); Rattus norvegicus, Cavia porcellus, Bos taurus, Oryctolagus cuniculus, Mus musculus, Homo sapiens, Aspergillus nidulans, Aspergillus nidulans var. dentatus [Fujisaki 1981, Rothnagel 1984, Lamensa 1993, Zendman 2007, Hung 2007, Slack 2011, Lee 2010, Unno 2013, El-Sayed 2019]
- Ca2+ (required for activity); Homo sapiens, Rattus norvegicus [Algeciras 2007, Assohou-Luty 2014]
- Ca2+ (required for activity, calcium increases the expression of PAD1 and PAD2); Homo sapiens [Dong 2008]
- Ca2+ (the concentration of calcium required for in vitro activity is at least 10 times higher than cellular calcium concentrations (i.e., 0.0001-0.010 mM). Calcium binding occurs in an ordered fashion. A calcium switch (calcium binding sites 3, 4, and 5) controls the overall calcium dependence of the enzyme); Homo sapiens [Slade 2015]
- Ca2+ five binding sites, Ca2+-binding induces conformational changes; Homo sapiens [Arita 2004]
- Ca2+ required; Rattus norvegicus [Senshu 1999]
- Sr2+ (10 mM, 85% of the activity with Ca2+); Rattus norvegicus [Fujisaki 1981]

Activators (+):
- activity is increased by hypoxic conditions; Homo sapiens [Sambandam 2004]
- ionomycin induces PADI4 expression; Homo sapiens [Hung 2007]
- overexpression of PAD2 increases expression of PAD4 but not other PAD enzymes; Homo sapiens [Musse 2008b]
- overexpression of PAD2 increases expression of PAD4 enzyme; Homo sapiens [Musse 2008b]
- smoking increases peptidylarginine deiminase 2 enzyme expression in human lungs and increases citrullination in BAL cells; Homo sapiens [Makrygiannakis 2008]
- dithiothreitol (activates); Cavia porcellus, Rattus norvegicus, Bos taurus, Oryctolagus cuniculus [Rothnagel 1984]
- dithiothreitol (enhances activity, maximal activation at 2 mM); Rattus norvegicus [Fujisaki 1981]
- hydrogen carbonate (physiological levels of hydrogen carbonate upregulate citrullination by recombinant PAD2/4 and endogenous PADs in neutrophils. The impact of hydrogen carbonate is independent of calcium and pH); Homo sapiens [Zhou 2018]
- lipid vesicle (binding of substrate myelin basic protein to lipid vesicles, consisting of 7.8% phosphatidylserine and 92.2% phosphatidylcholine, increases deimination activity, but in the 40 amino acid residue C-terminal region, where the arginyl residues are no longer deiminated, while they are deiminated in aqueous solution); Mus musculus [Wood 2008]

Inhibitors (-):
- 1 mM tosyl phenylalanyl chloromethyl ketone and 0.043 mM leupeptin do not inhibit enzyme activity; Porphyromonas gingivalis [Abdullah 2013]
- IC50 values for amidine derivatives, overview, inhibition mechanism and structure-activity relationships, overview; Homo sapiens [Luo 2006]
- PAD4 inhibitor screening based on a PAD4-targeted activity-based protein profiling reagent, denoted rhodamine-conjugated F-amidine, RFA, rapid competitive assay method development, overview; Homo sapiens [Knuckley 2008]
- development of furan-containing inhibitors based on peptide KSIRDTP and molecular docking studies. Inhibitors act reversibly and competitively; Homo sapiens [Teo 2017]
- methylated Arg derivatives are very poor or inactive inhibitors of PAD4; Homo sapiens [Algeciras 2007]
- substrate protects the enzyme from inactivation; Porphyromonas gingivalis [Rodriguez 2010]
- the methyl ester side chain of paclitaxel alone does not inhibit activity of PAD2; Homo sapiens [Musse 2008a]
- (3R)-3-[2-[4-(2-carbamimidamidoethyl)-1H-1,2,3-triazol-1-yl]acetamido]-3-(4-fluorophenyl)propanoic acid (1,2,3-triazole peptidomimetic-based compound, 39% inhibition at 1 microM, 99% inhibition at 10 microM); Homo sapiens [Trabocchi 2015]
- (3S)-3-[2-[4-(2-carbamimidamidoethyl)-1H-1,2,3-triazol-1-yl]acetamido]-3-phenylpropanoic acid (1,2,3-triazole peptidomimetic-based compound, 26% inhibition at 1 microM, 69% inhibition at 10 microM); Homo sapiens [Trabocchi 2015]
- 1-(2-{4-[(aminooxy)sulfinyl]phenyl}ethyl)guanidine hydrochloride (5% inhibition at 0.01 mM); Homo sapiens [Bozdag 2013]
- 1-[3-(1H-imidazol-4-yl)propyl]-3-{2-[(4-phenyl-1,2,5-oxadiazol-3-yl)oxy]ethyl}guanidine hydrochloride (34% inhibition at 0.01 mM); Homo sapiens [Bozdag 2013]
- 1-[[4-(benzoylamino)-5-(ethylamino)-5-oxopentyl]amino]-2-chloroethaniminium; Homo sapiens [Knuckley 2010a]
- 1-[[4-(benzoylamino)-5-(ethylamino)-5-oxopentyl]amino]-2-fluoroethaniminium; Homo sapiens [Knuckley 2010a]
- 1-[[6-amino-5-(benzoylamino)-6-oxohexyl]amino]-2-chloroethaniminium (potent, irreversible and specific PAD3 inhibitor); Homo sapiens [Knuckley 2010a]
- 1-[[6-amino-5-(benzoylamino)-6-oxohexyl]amino]-2-fluoroethaniminium (potent, irreversible and specific PAD3 inhibitor); Homo sapiens [Knuckley 2010a]
- 2-({(1S)-1-(2-tert-butyl-2H-tetrazol-5-yl)-4-[(2-chloroethanimidoyl)amino]butyl}carbamoyl)benzoic acid; Homo sapiens [Subramanian 2015a]
- 2-({(1S)-1-(2-tert-butyl-2H-tetrazol-5-yl)-4-[(2-fluoroethanimidoyl)amino]butyl}carbamoyl)benzoic acid; Homo sapiens [Subramanian 2015a]
- 2-chloro-N-[3-(2,5-dioxo-1-phenylimidazolidin-4-yl)propyl]ethanimidamide; Homo sapiens [Jamali 2015]
- 2-chloro-N-[3-(2,5-dioxoimidazolidin-4-yl)propyl]ethanimidamide; Homo sapiens [Jamali 2015]
- 2-chloroacetamidine; Homo sapiens [Knuckley 2010a, Knuckley 2010b, Jones 2009]
- 2-chloroacetamidine (inhibits PAD4, inactivates covalent modification on Cys645); Homo sapiens [Algeciras 2007]
- 2-chloroacetamidine (irreversible); Homo sapiens [Stone 2005]
- 2-cyano-1-methyl-3-(2-{[(5-methyl-1H-imidazol-4-yl)methyl]sulfanyl}ethyl)guanidine (1% inhibition at 0.01 mM); Homo sapiens [Bozdag 2013]
- 2-cyano-1-{2-[({2-[(diaminomethylidene)amino]-1,3-thiazol-5-yl}methyl)sulfanyl]ethyl}-3-(2-hydroxyethyl)guanidine ethanedioate (3% inhibition at 0.01 mM); Homo sapiens [Bozdag 2013]
- 2-{[(1S)-4-[(2-chloroethanimidoyl)amino]-1-(2H-tetrazol-5-yl)butyl]carbamoyl}benzoic acid (15fold selectivity versus PAD2 and PAD3; 15fold selectivity versus PAD2 and PAD3; 15fold selectivity versus PAD2 and PAD3; 15fold selectivity versus PAD2 and PAD3); Homo sapiens [Subramanian 2015a]
- 2-{[(1S)-4-[(2-fluoroethanimidoyl)amino]-1-(2H-tetrazol-5-yl)butyl]carbamoyl}benzoic acid (exhibits 20 to 30fold selectivity over isoform PAD2 and PAD3 when compared to PAD1; exhibits 20 to 30fold selectivity over isoform PAD2 and PAD3 when compared to PAD1; exhibits 20 to 30fold selectivity over isoform PAD2 and PAD3 when compared to PAD1; exhibits 20 to 30fold selectivity over isoform PAD2 and PAD3 when compared to PAD1); Homo sapiens [Subramanian 2015a]
- 4-(4-{3-[(2-chloroethanimidoyl)amino]propyl}-2,5-dioxoimidazolidin-1-yl)-2-ethoxy-N-(4-methoxyphenyl)benzamide; Homo sapiens [Jamali 2015]
- 4-(4-{3-[(2-chloroethanimidoyl)amino]propyl}-2,5-dioxoimidazolidin-1-yl)-2-methoxy-N-(4-methoxyphenyl)benzamide; Homo sapiens [Jamali 2015]
- 4-(4-{3-[(2-chloroethanimidoyl)amino]propyl}-2,5-dioxoimidazolidin-1-yl)-N-(4-methoxyphenyl)benzamide; Homo sapiens [Jamali 2015]
- 4-(4-{3-[(2-chloroethanimidoyl)amino]propyl}-2,5-dioxoimidazolidin-1-yl)-N-phenylbenzamide; Homo sapiens [Jamali 2015]
- 4-[(2-chloroethanimidoyl)amino]-N-(diphenylmethyl)butanamide; Homo sapiens [Jamali 2015]
- 4-chloromercuribenzoate (inhibits PAD3); Homo sapiens [Algeciras 2007]
- 5-aminosalicylic acid; Homo sapiens [Knuckley 2008]
- antipain (8 mM, 41% inhibition); Porphyromonas gingivalis [McGraw 1999]
- Azathioprine; Homo sapiens [Knuckley 2008]
- azithromycin; Homo sapiens [Knuckley 2008]
- BAPTA-AM (inhibits PAD2; inhibits PAD2); Homo sapiens [Algeciras 2007]
- benzoyl-N-dimethyl-Arg (inhibits PAD4); Homo sapiens [Algeciras 2007]
- benzoyl-N-methyl-Arg (inhibits PAD4); Homo sapiens [Algeciras 2007]
- benzoyl-Ngamma,Ngamma-dimethyl-Arg (IC50: 0.4 mM); Homo sapiens [Hidaka 2005]
- benzoyl-Ngamma-methyl-Arg; Homo sapiens [Hidaka 2005]
- chloro-N-(3-{1-[(2'-chloro-3'-fluoro[1,1'-biphenyl]-3-yl)methyl]-2,5-dioxoimidazolidin-4-yl}propyl)ethanimidamide; Homo sapiens [Jamali 2015]
- chloro-N-(3-{1-[(2'-chloro[1,1'-biphenyl]-3-yl)methyl]-2,5-dioxoimidazolidin-4-yl}propyl)ethanimidamide; Homo sapiens [Jamali 2015]
- chloro-N-(3-{1-[(3'-fluoro[1,1'-biphenyl]-3-yl)methyl]-2,5-dioxoimidazolidin-4-yl}propyl)ethanimidamide; Homo sapiens [Jamali 2015]
- chloroamidine; Homo sapiens [Jamali 2015, Subramanian 2015a]
- chloroamidine (35% inhibition at 0.01 mM); Homo sapiens [Bozdag 2013]
- chlortetracycline; Homo sapiens [Jones 2009]
- Cl-amidine (highly potent PAD4 inactivator, inactivates the enzyme via the alkylation of Cys645); Homo sapiens [Jones 2009]
- Cl-amidine (inactivates isozyme PAD4 by the covalent modification of an active-site cysteine that is critical for catalysis); Homo sapiens [Knuckley 2010b]
- Cl-amidine (inhibitor binds covalently to the catalytic C351-Sgamma atom, mimicking a reaction intermediate); Porphyromonas gingivalis [Bereta 2019]
- Cl-amidine (inhibits PAD4 by covalent modification Cys-645 at the active site of the enzyme, Cl-amidine inhibits more than 50% of the PAD4 activity at the 0.05 mM concentration, whereas over 90% inhibition is reached with 0.2 mM); Homo sapiens [Li 2008]
- Cl-amidine (inhibits PAD4, inactivates covalent modification on Cys645); Homo sapiens [Algeciras 2007]
- Cl-amidine (inhibits isozymes PAD1, PAD3, and PAD4); Homo sapiens [Knuckley 2010a]
- clindamycin; Homo sapiens [Knuckley 2008]
- Cys (25 mM, complete inhibition); Porphyromonas gingivalis [McGraw 1999]
- EDTA; Homo sapiens, Mus musculus, Oryctolagus cuniculus [Zendman 2007]
- F-amidine (PAD1/4 selective inhibitor); Homo sapiens [Knuckley 2010a]
- F-amidine (highly potent PAD4 inactivator, inactivates the enzyme via the alkylation of Cys645); Homo sapiens [Jones 2009]
- F-amidine (inactivates isozyme PAD4 by the covalent modification of an active-site cysteine that is critical for catalysis); Homo sapiens [Knuckley 2010b]
- F-amidine (inhibits PAD4, inactivates covalent modification on Cys645); Homo sapiens [Algeciras 2007]

References:
[Fujisaki 1981] Fujisaki, M.; Sugawara, K. Properties of peptidylarginine deiminase from the epidermis of newborn rats (1981), J. Biochem., 89, 257-263.
[Kubilus 1983] Kubilus, J.; Baden, H.P. Purification and properties of a brain enzyme which deiminates proteins (1983), Biochim. Biophys. Acta, 745, 285-291.
[Rothnagel 1984] Rothnagel, J.A.; Rogers, G.E. Citrulline in proteins from the enzymatic deimination of arginine residues (1984), Methods Enzymol., 107, 624-631.
[Lamensa 1993] Lamensa, K.W.E.; Moscarello, M.A. Deimination of human myelin basic protein by a peptidylarginine deiminase from bovine brain (1993), J. Neurochem., 61, 987-996.
[Tarcsa 1996] Tarcsa, E.; Marekov, L.N.; Mei, G.; Melino, G.; Lee, S.C.; Steinert, P.M. Protein unfolding by peptidylarginine deiminase. Substrate specificity and structural relationships of the natural substrates trichohyalin and filaggrin (1996), J. Biol. Chem., 271, 30709-30716.
[Rogers 1997] Rogers, G.; Winter, B.; McLaughlan, C.; Powell, B.; Nesci, T. Peptidylarginine deiminase of the hair follicle: characterization, localization, and function in keratinizing tissues (1997), J. Invest. Dermatol., 108, 700-707.
[Ohsugi 1995] Ohsugi, I.; Takahara, H.; Shiraiwa, M.; Sugawara, K. Expression of mouse uterine peptidylarginine deiminase in Escherichia coli: construction of expression plasmid and properties of the recombinant enzyme (1995), Arch. Biochem. Biophys., 317, 62-68.
[Nomura 1992] Nomura, K. Specificity and mode of action of the muscle-type protein-arginine deiminase (1992), Arch. Biochem. Biophys., 293, 362-369.
[Terakawa 1991] Terakawa, H.; Takahara, H.; Sugawara, K. Three types of mouse peptidylarginine deiminase: characterization and tissue distribution (1991), J. Biochem., 110, 661-666.
[McGraw 1999] McGraw, W.T.; Potempa, J.; Farley, D.; Travis, J. Purification, characterization, and sequence analysis of a potential virulence factor from Porphyromonas gingivalis. Peptidylarginine deiminase (1999), Infect. Immun., 67, 3248-3256.
[Senshu 1999] Senshu, T.; Akiyama, K.; Ishigami, A.; Nomura, K. Studies on specificity of peptidylarginine deiminase reactions using an immunochemical probe that recognizes an enzymatically deiminated partial sequence of mouse keratin K1 (1999), J. Dermatol. Sci., 21, 113-126.
[Koike 1995] Koike, H.; Shiraiwa, M.; Sugawara, K.; Kohsaka, T.; Takahara, H. Existence and differential changes of peptidylarginine deiminase type II in mouse yolk-sac erythroid cells (1995), Biosci. Biotechnol. Biochem., 59, 552-554.
[Arita 2004] Arita, K.; Hashimoto, H.; Shimizu, T.; Nakashima, K.; Yamada, M.; Sato, M. Structural basis for Ca2+-induced activation of human PAD4 (2004), Nat. Struct. Mol. Biol., 11, 777-783.
[Vossenaar 2004] Vossenaar, E.R.; Radstake, T.R.; van der Heijden, A.; van Mansum, M.A.; Dieteren, C.; de Rooij, D.J.; Barrera, P.; Zendman, A.J.; van Venrooij, W.J. Expression and activity of citrullinating peptidylarginine deiminase enzymes in monocytes and macrophages (2004), Ann. Rheum. Dis., 63, 373-381.
[Sambandam 2004] Sambandam, T.; Belousova, M.; Accaviti-Loper, M.A.; Blanquicett, C.; Guercello, V.; Raijmakers, R.; Nicholas, A.P. Increased peptidylarginine deiminase type II in hypoxic astrocytes (2004), Biochem. Biophys. Res. Commun., 325, 1324-1329.
[Nakayama-Hamada 2005] Nakayama-Hamada, M.; Suzuki, A.; Kubota, K.; Takazawa, T.; Ohsaka, M.; Kawaida, R.; Ono, M.; Kasuya, A.; Furukawa, H.; Yamada, R.; Yamamoto, K. Comparison of enzymatic properties between hPADI2 and hPADI4 (2005), Biochem. Biophys. Res. Commun., 327, 192-200.
[Kearney 2005] Kearney, P.L.; Bhatia, M.; Jones, N.G.; Yuan, L.; Glascock, M.C.; Catchings, K.L.; Yamada, M.; Thompson, P.R. Kinetic characterization of protein arginine deiminase 4: a transcriptional corepressor implicated in the onset and progression of rheumatoid arthritis (2005), Biochemistry, 44, 10570-10582.
[Stone 2005] Stone, E.M.; Schaller, T.H.; Bianchi, H.; Person, M.D.; Fast, W. Inactivation of two diverse enzymes in the amidinotransferase superfamily by 2-chloroacetamidine: dimethylargininase and peptidylarginine deiminase (2005), Biochemistry, 44, 13744-13752.
[Mechin 2005] Mechin, M.C.; Enji, M.; Nachat, R.; Chavanas, S.; Charveron, M.; Ishida-Yamamoto, A.; Serre, G.; Takahara, H.; Simon, M. The peptidylarginine deiminases expressed in human epidermis differ in their substrate specificities and subcellular locations (2005), Cell. Mol. Life Sci., 62, 1984-1995.
[Hidaka 2005] Hidaka, Y.; Hagiwara, T.; Yamada, M. Methylation of the guanidino group of arginine residues prevents citrullination by peptidylarginine deiminase IV (2005), FEBS Lett., 579, 4088-4092.
[Arita 2006] Arita, K.; Shimizu, T.; Hashimoto, H.; Hidaka, Y.; Yamada, M.; Sato, M. Structural basis for histone N-terminal recognition by human peptidylarginine deiminase 4 (2006), Proc. Natl. Acad. Sci. USA, 103, 5291-5296.
[Zendman 2007] Zendman, A.J.; Raijmakers, R.; Nijenhuis, S.; Vossenaar, E.R.; Tillaart, M.; Chirivi, R.G.; Raats, J.M.; van Venrooij, W.J.; Drijfhout, J.W.; Pruijn, G.J. ABAP: antibody-based assay for peptidylarginine deiminase activity (2007), Anal. Biochem., 369, 232-240.
[Hung 2007] Hung, H.C.; Lin, C.Y.; Liao, Y.F.; Hsu, P.C.; Tsay, G.J.; Liu, G.Y. The functional haplotype of peptidylarginine deiminase IV (S55G, A82V and A112G) associated with susceptibility to rheumatoid arthritis dominates apoptosis of acute T leukemia Jurkat cells (2007), Apoptosis, 12, 475-487.
[Luo 2006] Luo, Y.; Arita, K.; Bhatia, M.; Knuckley, B.; Lee, Y.H.; Stallcup, M.R.; Sato, M.; Thompson, P.R. Inhibitors and inactivators of protein arginine deiminase 4: functional and structural characterization (2006), Biochemistry, 45, 11727-11736.
[Knuckley 2008] Knuckley, B.; Luo, Y.; Thompson, P.R. Profiling protein arginine deiminase 4 (PAD4): a novel screen to identify PAD4 inhibitors (2008), Bioorg. Med. Chem., 16, 739-745.
[Asaga 2007] Asaga, H.; Ishigami, A. Microglial expression of peptidylarginine deiminase 2 in the prenatal rat brain (2007), Cell. Mol. Biol. Lett., 12, 536-544.
[Keilhoff 2007] Keilhoff, G.; Prell, T.; Langnaese, K.; Mawrin, C.; Simon, M.; Fansa, H.; Nicholas, A.P. Expression pattern of peptidylarginine deiminase in rat and human Schwann cells (2007), Dev. Neurobiol., 68, 101-114.
[Algeciras 2007] Algeciras, M.E.; Bhattacharya, S.K. Targeting optic nerve citrullination in glaucoma: a role for protein-arginine deiminase 2 (PAD2) inhibitors (2007), Drugs Future, 32, 999-1005.
[Dong 2008] Dong, S.; Ying, S.; Kojima, T.; Shiraiwa, M.; Kawada, A.; Mechin, M.C.; Adoue, V.; Chavanas, S.; Serre, G.; Simon, M.; Takahara, H. Crucial roles of MZF1 and Sp1 in the transcriptional regulation of the peptidylarginine deiminase type I gene (PADI1) in human keratinocytes (2008), J. Invest. Dermatol., 128, 549-557.
[Wood 2008] Wood, D.D.; Ackerley, C.A.; Brand, B.; Zhang, L.; Raijmakers, R.; Mastronardi, F.G.; Moscarello, M.A. Myelin localization of peptidylarginine deiminases 2 and 4: comparison of PAD2 and PAD4 activities (2008), Lab. Invest., 88, 354-364.
[Jang 2008] Jang, B.; Kim, E.; Choi, J.K.; Jin, J.K.; Kim, J.I.; Ishigami, A.; Maruyama, N.; Carp, R.I.; Kim, Y.S.; Choi, E.K. Accumulation of citrullinated proteins by up-regulated peptidylarginine deiminase 2 in brains of scrapie-infected mice: a possible role in pathogenesis (2008), Am. J. Pathol., 173, 1129-1142.
[Makrygiannakis 2008] Makrygiannakis, D.; Hermansson, M.; Ulfgren, A.K.; Nicholas, A.P.; Zendman, A.J.; Eklund, A.; Grunewald, J.; Skold, C.M.; Klareskog, L.; Catrina, A.I. Smoking increases peptidylarginine deiminase 2 enzyme expression in human lungs and increases citrullination in BAL cells (2008), Ann. Rheum. Dis., 67, 1488-1492.
[Musse 2008a] Musse, A.A.; Polverini, E.; Raijmakers, R.; Harauz, G. Kinetics of human peptidylarginine deiminase 2 (hPAD2)--reduction of Ca2+ dependence by phospholipids and assessment of proposed inhibition by paclitaxel side chains (2008), Biochem. Cell Biol., 86, 437-447.
[Stensland 2009] Stensland, M.E.; Pollmann, S.; Molberg, ?.; Sollid, L.M.; Fleckenstein, B. Primary sequence, together with other factors, influence peptide deimination by peptidylarginine deiminase-4 (2009), Biol. Chem., 390, 99-107.
[Musse 2008b] Musse, A.A.; Li, Z.; Ackerley, C.A.; Bienzle, D.; Lei, H.; Poma, R.; Harauz, G.; Moscarello, M.A.; Mastronardi, F.G. Peptidylarginine deiminase 2 (PAD2) overexpression in transgenic mice leads to myelin loss in the central nervous system (2008), Dis. Model. Mech., 1, 229-240.
[Touz 2008] Touz, M.C.; Ropolo, A.S.; Rivero, M.R.; Vranych, C.V.; Conrad, J.T.; Svard, S.G.; Nash, T.E. Arginine deiminase has multiple regulatory roles in the biology of Giardia lamblia (2008), J. Cell Sci., 121, 2930-2938.
[Ying 2009] Ying, S.; Dong, S.; Kawada, A.; Kojima, T.; Chavanas, S.; Mechin, M.C.; Adoue, V.; Serre, G.; Simon, M.; Takahara, H. Transcriptional regulation of peptidylarginine deiminase expression in human keratinocytes (2009), J. Dermatol. Sci., 53, 2-9.
[Li 2008] Li, P.; Yao, H.; Zhang, Z.; Li, M.; Luo, Y.; Thompson, P.R.; Gilmour, D.S.; Wang, Y. Regulation of p53 target gene expression by peptidylarginine deiminase 4 (2008), Mol. Cell. Biol., 28, 4745-4758.
[Abdeen 2010] Abdeen, S.M.; Olusi, S.O. Peptidyl arginine deiminase: A novel immunohistochemical marker for liver fibrosis in patients with chronic hepatitis (2010), Acta Histochem., 112, 592-603.
[Rodriguez 2010] Rodriguez, S.B.; Stitt, B.L.; Ash, D.E. Cysteine 351 is an essential nucleophile in catalysis by Porphyromonas gingivalis peptidylarginine deiminase (2010), Arch. Biochem. Biophys., 504, 190-196.
[Knuckley 2010a] Knuckley, B.; Causey, C.P.; Jones, J.E.; Bhatia, M.; Dreyton, C.J.; Osborne, T.C.; Takahara, H.; Thompson, P.R. Substrate specificity and kinetic studies of PADs 1, 3, and 4 identify potent and selective inhibitors of protein arginine deiminase 3 (2010), Biochemistry, 49, 4852-4863.
[Knuckley 2010b] Knuckley, B.; Causey, C.P.; Pellechia, P.J.; Cook, P.F.; Thompson, P.R. Haloacetamidine-based inactivators of protein arginine deiminase 4 (PAD4): evidence that general acid catalysis promotes efficient inactivation (2010), ChemBioChem, 11, 161-165.
[Jones 2009] Jones, J.E.; Causey, C.P.; Knuckley, B.; Slack-Noyes, J.L.; Thompson, P.R. Protein arginine deiminase 4 (PAD4): Current understanding and future therapeutic potential (2009), Curr. Opin. Drug Discov. Devel., 12, 616-627.
[Choi 2010] Choi, M.; Lee, O.H.; Jeon, S.; Park, M.; Lee, D.R.; Ko, J.J.; Yoon, T.K.; Rajkovic, A.; Choi, Y. The oocyte-specific transcription factor, Nobox, regulates the expression of Pad6, a peptidylarginine deiminase in the oocyte (2010), FEBS Lett., 584, 3629-3634.
[Jang 2012] Jang, B.; Jeon, Y.C.; Choi, J.K.; Park, M.; Kim, J.I.; Ishigami, A.; Maruyama, N.; Carp, R.I.; Kim, Y.S.; Choi, E.K. Peptidylarginine deiminase modulates the physiological roles of enolase via citrullination: links between altered multifunction of enolase and neurodegenerative diseases (2012), Biochem. J., 445, 183-192.
[Slack 2011] Slack, J.L.; Jones, L.E.; Bhatia, M.M.; Thompson, P.R. Autodeimination of protein arginine deiminase 4 alters protein-protein interactions but not activity (2011), Biochemistry, 50, 3997-4010.
[Lee 2010] Lee, H.J.; Joo, M.; Abdolrasulnia, R.; Young, D.G.; Choi, I.; Ware, L.B.; Blackwell, T.S.; Christman, B.W. Peptidylarginine deiminase 2 suppresses inhibitory {kappa}B kinase activity in lipopolysaccharide-stimulated RAW 264.7 macrophages (2010), J. Biol. Chem., 285, 39655-39662.
[Mohlake 2010] Mohlake, P.; Whiteley, C.G. Arginine metabolising enzymes as therapeutic tools for Alzheimers disease: peptidyl arginine deiminase catalyses fibrillogenesis of beta-amyloid peptides (2010), Mol. Neurobiol., 41, 149-158.
[Liu 2011] Liu, Y.L.; Chiang, Y.H.; Liu, G.Y.; Hung, H.C. Functional role of dimerization of human peptidylarginine deiminase 4 (PAD4) (2011), PLoS ONE, 6, e21314.
[Unno 2013] Unno, M.; Kinjo, S.; Kizawa, K.; Takahara, H. Crystallization and preliminary X-ray crystallographic analysis of human peptidylarginine deiminase type I (2013), Acta Crystallogr. Sect. F, 69, 1357-1359.
[Abdullah 2013] Abdullah, S.N.; Farmer, E.A.; Spargo, L.; Logan, R.; Gully, N. Porphyromonas gingivalis peptidylarginine deiminase substrate specificity (2013), Anaerobe, 23, 102-108.
[Dreyton 2014] Dreyton, C.J.; Knuckley, B.; Jones, J.E.; Lewallen, D.M.; Thompson, P.R. Mechanistic studies of protein arginine deiminase 2: evidence for a substrate-assisted mechanism (2014), Biochemistry, 53, 4426-4433.
[Assohou-Luty 2014] Assohou-Luty, C.; Raijmakers, R.; Benckhuijsen, W.E.; Stammen-Vogelzangs, J.; de Ru, A.; van Veelen, P.A.; Franken, K.L.; Drijfhout, J.W.; Pruijn, G.J. The human peptidylarginine deiminases type 2 and type 4 have distinct substrate specificities (2014), Biochim. Biophys. Acta, 1844, 829-836.
[Bozdag 2013] Bozdag, M.; Dreker, T.; Henry, C.; Tosco, P.; Vallaro, M.; Fruttero, R.; Scozzafava, A.; Carta, F.; Supuran, C.T. Novel small molecule protein arginine deiminase 4 (PAD4) inhibitors (2013), Bioorg. Med. Chem. Lett., 23, 715-719.
[Shimizu 2014] Shimizu, A.; Handa, K.; Honda, T.; Abe, N.; Kojima, T.; Takahara, H. Three isozymes of peptidylarginine deiminase in the chicken: molecular cloning, characterization, and tissue distribution (2014), Comp. Biochem. Physiol. B, 167, 65-73.
[Jamali 2015] Jamali, H.; Khan, H.A.; Stringer, J.R.; Chowdhury, S.; Ellman, J.A. Identification of multiple structurally distinct, nonpeptidic small molecule inhibitors of protein arginine deiminase 3 using a substrate-based fragment method (2015), J. Am. Chem. Soc., 137, 3616-3621.
[Subramanian 2015a] Subramanian, V.; Knight, J.S.; Parelkar, S.; Anguish, L.; Coonrod, S.A.; Kaplan, M.J.; Thompson, P.R. Design, synthesis, and biological evaluation of tetrazole analogs of Cl-amidine as protein arginine deiminase inhibitors (2015), J. Med. Chem., 58, 1337-1344.
[Slade 2015] Slade, D.J.; Fang, P.; Dreyton, C.J.; Zhang, Y.; Fuhrmann, J.; Rempel, D.; Bax, B.D.; Coonrod, S.A.; Lewis, H.D.; Guo, M.; Gross, M.L.; Thompson, P.R. Protein arginine deiminase 2 binds calcium in an ordered fashion implications for inhibitor design (2015), ACS Chem. Biol., 10, 1043-1053 .
[Montgomery 2016] Montgomery, A.B.; Kopec, J.; Shrestha, L.; Thezenas, M.L.; Burgess-Brown, N.A.; Fischer, R.; Yue, W.W.; Venables, P.J. Crystal structure of Porphyromonas gingivalis peptidylarginine deiminase implications for autoimmunity in rheumatoid arthritis (2016), Ann. Rheum. Dis., 75, 1255-1261 .
[Teo 2017] Teo, C.Y.; Tejo, B.A.; Leow, A.T.C.; Salleh, A.B.; Abdul Rahman, M.B. Novel furan-containing peptide-based inhibitors of protein arginine deiminase type IV (PAD4) (2017), Chem. Biol. Drug Des., 90, 1134-1146 .
[El-Sayed 2019] El-Sayed, A.S.A.; Shindia, A.A.; AbouZaid, A.A.; Yassin, A.M.; Ali, G.S.; Sitohy, M.Z. Biochemical characterization of peptidylarginine deiminase-like orthologs from thermotolerant Emericella dentata and Aspergillus nidulans (2019), Enzyme Microb. Technol., 124, 41-53 .
[Zhou 2018] Zhou, Y.; Mittereder, N.; Sims, G. Perspective on protein arginine deiminase activity-bicarbonate is a pH-independent regulator of citrullination (2018), Front. Immunol., 9, 34 .
[Trabocchi 2015] Trabocchi, A.; Pala, N.; Krimmelbein, I.; Menchi, G.; Guarna, A.; Sechi, M.; Dreker, T.; Scozzafava, A.; Supuran, C.; Carta, F. Peptidomimetics as protein arginine deiminase 4 (PAD4) inhibitors (2015), J. Enzyme Inhib. Med. Chem., 30, 466-471 .
[Bereta 2019] Bereta, G.; Goulas, T.; Madej, M.; Bielecka, E.; Sola, M.; Potempa, J.; Xavier Gomis-Rueth, F. Structure, function, and inhibition of a genomic/clinical variant of Porphyromonas gingivalis peptidylarginine deiminase (2019), Protein Sci., 28, 478-486 .
[Lee 2017] Lee, C.; Lin, C.; Liu, Y.; Liu, G.; Liu, J.; Hung, H. Molecular interplay between the dimer interface and the substrate-binding site of human peptidylarginine deiminase 4 (2017), Sci. Rep., 7, 42662 .